Tropane, piperidine and pyridine alkaloid biosynthesis in Saccharomyces cerevisiae S288C
Subsystem of Smallbone2013 - Yeast metabolic model with linlog rate law (BioModels BIOMD0000000471), a genome-scale metabolic model of Saccharomyces cerevisiae S288C. It holds 1 reaction.
The model assigns no subsystems; reactions are grouped by the KEGG pathway of their KEGG reaction, so a group may be only a fragment of its pathway.

reaction | equation | compartment | EC | gene rule | PMID
r_0851: phenylalanine transaminase | keto-phenylpyruvate + L-glutamate <=> 2-oxoglutarate + L-phenylalanine | cell | - | - | -